Caption: Hypothetical mechanisms of NRF2 activation by NDGA. (A) The E3 ligase adapter KEAP1 recognizes the Neh2 domain of NRF2, leading to its ubiquitination and proteasomal degradation. NDGA might inhibit KEAP1 by making adducts with specific cysteines of KEAP1, including Cys151. (B) The Neh6 domain of NRF2 is a target for phosphorylation by the Glycogen Synthase Kinase-3 (GSK-3). This phosphorylation creates a site for recognition by the E3 ligase adapter beta-TrCP, leading to its ubiquitination and proteasomal degradation. GSK-3 is inhibited by phosphorylation at its N-terminus by several kinases including AKT. NDGA might inhibit GSK-3 indirectly through adduct formation with the catalytic Cys124 of PTEN. Inhibition of PTEN results in sustained activation of AKT and inhibition of GSK-3, therefore allowing NRF2 to escape this degradation pathway. See text for details of both mechanisms.
Paper: Nordihydroguaiaretic Acid: From Herbal Medicine to Clinical Development for Cancer and Chronic Diseases. Gina Manda, et al. Front Pharmacol. 2020;11:151. PMC7058590, F3
Pathway figure: Hypothetical mechanisms of NRF2 activation by NDGA
